Ligand: Alb
Organism: Rattus norvegicus
Protein name: Albumin

Receptors in cell-cell communication lists:
- Fcgrt (IgG receptor FcRn large subunit p51): listed by ConnectomeDB2025; inferred from the human pair; PMID 16605266
- Lrp2 (Low-density lipoprotein receptor-related protein 2): listed by ConnectomeDB2025; PMID 8898021